MNXR206347: reaction in the MetaNetX namespace

Reaction: Protoheme [side 1] + H(+) [side 2] + ADP [side 2] + phosphate [side 2] = Protoheme [side 2] + ATP [side 2] + H2O [side 2]
Mass and charge balanced. Transport between compartments.

The same reaction in each source database:
- VMH PHEMEABCte: Water [cytosol] + ATP [cytosol] + Protoheme [cytosol] => h [cytosol] + ADP [cytosol] + hydrogenphosphate [cytosol] + Protoheme [extracellular]
